# CREM (cAMP responsive element modulator)

Organism: Homo sapiens
Source: TRRUST v2
Content: regulatory links found by sentence-based text mining and checked by hand

Activated targets (1):
- ACE (angiotensin I converting enzyme): PMID 8901568

Repressed targets (10):
- CCL4 (C-C motif chemokine ligand 4): PMID 16443828
- CCNA2 (cyclin A2): PMID 9280058
- CD247 (CD247 molecule): PMID 16237091
- CREB1 (cAMP responsive element binding protein 1): PMID 11988318
- DUSP1 (dual specificity phosphatase 1): PMID 21325296
- DUSP4 (dual specificity phosphatase 4): PMID 21325296
- FASLG (Fas ligand): PMID 11754361
- FOS (Fos proto-oncogene, AP-1 transcription factor subunit): PMID 21757709
- G6PD (glucose-6-phosphate dehydrogenase): PMID 17273168
- IL2 (interleukin 2): PMID 15841182, 12370343

Targets reported both ways (2):
- MC2R (melanocortin 2 receptor): PMID 17712720
- SLC5A5 (solute carrier family 5 member 5): PMID 18202121, 22510021

Targets, direction not stated (12):
- ACR (acrosin): PMID 11500964
- CCNA1 (cyclin A1): PMID 7760825
- FHL5 (four and a half LIM domains 5): PMID 16687568
- GPX4 (glutathione peroxidase 4): PMID 15225122
- IL5RA (interleukin 5 receptor subunit alpha): PMID 9742933
- LDHC (lactate dehydrogenase C): PMID 9510963
- PLAT (plasminogen activator, tissue type): PMID 9851700
- STAR (steroidogenic acute regulatory protein): PMID 19150388, 22253417
- TAF4 (TATA-box binding protein associated factor 4): PMID 10409662
- TBP (TATA-box binding protein): PMID 10409662
- TH (tyrosine hydroxylase): PMID 11108136
- ZAP70 (zeta chain of T cell receptor associated protein kinase 70): PMID 16237091
